Pathway: S-adenosyl-L-methionine biosynthesis
Organism: Gloeothece citriformis (strain PCC 7424) (Cyanothece sp. (strain PCC 7424))

Class: Amino-acid biosynthesis

Sub-pathway: S-adenosyl-L-methionine from L-methionine
Step 1 of 1: S-adenosylmethionine synthase, gene metK (PCC7424_3478), UniProt B7KFF5, EC 2.5.1.6
  L-methionine + ATP + H2O = S-adenosyl-L-methionine + phosphate + diphosphate [RHEA:21080]
  Cofactors: Mg(2+), K(+)
  Location: Cytoplasm
  Evidence for the pathway: by sequence model
